Pathway: 1,6-anhydro-N-acetylmuramate degradation
Organism: Shigella sonnei (strain Ss046)

Class: Amino-sugar metabolism

Member: Anhydro-N-acetylmuramic acid kinase, gene anmK (SSON_1516), UniProt Q3Z1Z6, EC 2.7.1.170
  1,6-anhydro-N-acetyl-beta-muramate + ATP + H2O = N-acetyl-D-muramate 6-phosphate + ADP + H(+) [RHEA:24952]
  Evidence for the pathway: by sequence model
Member: N-acetylmuramic acid 6-phosphate etherase, gene murQ (SSON_2517), UniProt Q3YZB4, EC 4.2.1.126
  N-acetyl-D-muramate 6-phosphate + H2O = N-acetyl-D-glucosamine 6-phosphate + (R)-lactate [RHEA:26410]
  Function: Specifically catalyzes the cleavage of the D-lactyl ether substituent of MurNAc 6-phosphate, producing GlcNAc 6-phosphate and D-lactate. Together with AnmK, is also required for the utilization of anhydro-N-acetylmuramic acid (anhMurNAc) either imported from the medium or derived from its own cell wall murein, and thus plays a role in cell wall recycling.
  Evidence for the pathway: by sequence model
